MNXR200432: reaction in the MetaNetX namespace

Reaction: 5,6,7,8-tetrahydrosarcinapterin (MNXM1462) [side 1] + 2 Na(+) (MNXM27) [side 2] + methyl-coenzyme M (MNXM671) [side 1] = 2 Na(+) (MNXM27) [side 1] + 5-methyltetrahydrosarcinapterin (MNXM38238) [side 1] + coenzyme M (MNXM399) [side 1]
Mass and charge balanced. Transport between compartments.
EC numbers: 2.1.1.86 (Transferred entry: 7.2.1.4)

The same reaction in each source database:
- MetaCyc RXN-23967: coenzyme M [inside] + 5-methyl-tetrahydrosarcinapterin [inside] + 2 Na+ [inside] <=> methyl-CoM [inside] + tetrahydrosarcinapterin [inside] + 2 Na+ [outside]
